Ortholog: beta-exotoxin I transport system ATP-binding protein
KEGG ortholog K25148
Symbol: berA

## Functional classification
* KEGG Orthology (KO) > Brite Hierarchies > Protein families: signaling and cellular processes > Transporters
* Transporters > ABC transporters, prokaryotic type > ABC-2 type and other transporters > Beta-exotoxin I transporter

## Cross-references
* COG: COG1131
* TC: 3.A.1.126.1 3.A.1.126.2

## References
* Espinasse S et al. An ABC transporter from Bacillus thuringiensis is essential for beta-exotoxin I production. J Bacteriol 184:5848-54 (2002) doi:10.1128/JB.184.21.5848-5854.2002
